# Yangambin
KEGG compound C10894
Also called: Lirioresinol-B dimethyl ether

[Properties]
- Formula: C24H30O8
- Exact mass: 446.1941
- Mol weight: 446.49

[Classification]
- Phytochemical compounds > Phenylpropanoids > Lignans > Lignans

[Cross-references]
- CAS: 13060-14-5
- PubChem: 13077
- KNApSAcK: C00000642
- NIKKAJI: J112.704G
